Type: protein
Organism: Homo sapiens

Targets:
1. [this protein] stabilizes mTORC1 (complex) by binding. PMID 24036451
2. [this protein] is a component of R2TP core co-chaperone (complex). PMID 29662061

Regulator: PIH1D1
Identifier: Q9NWS0
Protein name: PIH1 domain-containing protein 1